EC 1.14.11.2: procollagen-proline 4-dioxygenase (BRENDA) (part 9 of 10)
Reaction: Procollagen L-proline + 2-oxoglutarate + O2 = procollagen trans-4-hydroxy-L-proline + succinate + CO2

Protein in Drosophila melanogaster: studied in [Annunen 1999, Myllyharju 2003]; at least 19 isozymes [Myllyharju 2008]
Reaction and mechanism in Drosophila melanogaster: procollagen L-proline + 2-oxoglutarate + O2 = procollagen trans-4-hydroxy-L-proline + succinate + CO2 (reaction mechanism involving ascorbate, which not required for the hydroxylation reaction part, but for the uncoupled cedarboxylation, overview) [Myllyharju 2008]
Natural substrates and products in Drosophila melanogaster: procollagen L-proline + 2-oxoglutarate + O2 -> procollagen trans-4-hydroxy-L-proline + succinate + CO2 [Myllyharju 2003, Myllyharju 2008]; hypoxia-inducible transcription factor + 2-oxoglutarate + O2 -> hypoxia-inducible transcription factor trans-4-hydroxy-L-proline + succinate + CO2 (i.e. HIF, an alphabetaheterodimer, in which the stability of the alpha-subunit is regulated in an oxygen-dependent manner. Hydroxylation of one or two critical proline residues in the oxygen-dependent degradation domain leads to proteasomal degradation of the protein under normic conditions, while under hypoxic conditions the oxygen-requiring hydroxylation is inhibited and HIF-alpha escapes degradation and dimerizes with HIF-beta, overview) [Myllyharju 2008]
Substrates and products in Drosophila melanogaster: (L-Pro-L-Pro-Gly)10 + 2-oxoglutarate + O2 <=> (L-Pro-L-Pro-Gly)10-trans-4-hydroxy-L-proline + succinate + CO2 [Annunen 1999, Myllyharju 2003]; (Pro-Pro-Gly)n + 2-oxoglutarate + O2 -> (Pro-4-hydroxy-Pro-Gly)n + succinate + CO2 (n: 1,5,10; product: n: 1,5,10) [Annunen 1999]; (Pro-Pro-Gly)10 L-proline + 2-oxoglutarate + O2 -> (Pro-Pro-Gly)10 trans-4-hydroxy-L-proline + succinate + CO2 [Myllyharju 2003]; 2-oxoglutarate + O2 + ascorbate -> succinate + dehydroascorbate + CO2 + H2O [Myllyharju 2003]; hypoxia-inducible transcription factor + 2-oxoglutarate + O2 -> hypoxia-inducible transcription factor trans-4-hydroxy-L-proline + succinate + CO2 (i.e. HIF) [Myllyharju 2008]; substrate and ligand binding structures, overview [Myllyharju 2008]
Cofactors in Drosophila melanogaster: ascorbate (Km: 0.3 mM) [Annunen 1999]
Metals and ions in Drosophila melanogaster: Fe2+ (Km: 0.003 mM) [Annunen 1999]; Fe2+ (required for activity) [Myllyharju 2003]; Fe2+ (required) [Myllyharju 2008]
Activators (+) in Drosophila melanogaster: ascorbate (required for activity) [Myllyharju 2003]; ascorbate (required for the decarboxylation reaction step) [Myllyharju 2008]
Inhibitors (-) in Drosophila melanogaster: poly(L-proline) (MW: 7000 and 44000) [Annunen 1999]; poly(L-proline) [Myllyharju 2003]; alpha,alpha'-dipyridyl (an Fe2+ chelator) [Myllyharju 2008]; Cd2+ (competitive versus Fe2+) [Myllyharju 2008]; ciclopirox olamine (an Fe2+ chelator) [Myllyharju 2008]; Co2+ (competitive versus Fe2+) [Myllyharju 2008]; desferrioxamine (an Fe2+ chelator) [Myllyharju 2008]; Ni2+ (competitive versus Fe2+) [Myllyharju 2008]; Zn2+ (competitive versus Fe2+) [Myllyharju 2008]
Ki in Drosophila melanogaster: 0.0029 mM for poly(L-proline) (MW: 44000) [Annunen 1999]; 0.018 mM for poly(L-proline) (MW: 7000) [Annunen 1999]; 0.003 mM for poly(L-proline) (molecular weight 20000-40000 Da) [Myllyharju 2003]; 0.018 mM for poly(L-proline) (molecular weight 5000-10000 Da) [Myllyharju 2003]
KM in Drosophila melanogaster: 0.084 mM for 2-oxoglutarate (wild-type enzyme) [Annunen 1999]; 0.106 mM for 2-oxoglutarate (R490H mutant) [Annunen 1999]; 0.106 mM for 2-oxoglutarate (R490S mutant) [Annunen 1999]; 0.26 mM for (L-Pro-L-Pro-Gly)10 [Annunen 1999]; 0.003 mM for Fe2+ [Myllyharju 2003]; 0.018 mM for (L-Pro-L-Pro-Gly)10 [Myllyharju 2003]; 0.084 mM for 2-oxoglutarate [Myllyharju 2003]; 0.3 mM for ascorbate [Myllyharju 2003]
Specific activity in Drosophila melanogaster: enzyme activity of mutants [Annunen 1999]
Function in Drosophila melanogaster: physiological function (4-hydroxylation of proline is essential for the thermal stability of collagen triple helices, non-hydroxylated collagen polypeptide chains cannot form functional molecules in vivo. The enzyme also acts as hypoxia-inducible transcription factor, HIF, and occurs in a single isozyme form) [Myllyharju 2008]
Source tissue in Drosophila melanogaster: larva [Annunen 1999]
Variants in Drosophila melanogaster: R490H (the mutation reduces the percentage of uncoupled decarboxylation) [Annunen 1999]; R490S (the mutation increases the Km for 2-oxoglutarate, reduces the reaction velocity and increases the percentage of uncoupled decarboxylation) [Annunen 1999]
Subunits in Drosophila melanogaster: amino acid sequence of the alpha subunit and its comparison with those of the human alpha-I and alpha-II subunits and the Caenorhabditis elegans alpha subunit [Annunen 1999]; tetramer (the alpha subunit forms enzyme alpha2 beta2 tetramers with the Drosophila and human protein-disulfide isomerase polypeptides, nondenaturing-PAGE and Coomassie Blue-staining) [Annunen 1999]; tetramer [Myllyharju 2003]
Cloning in Drosophila melanogaster: cloning of the alpha subunit of the enzyme, coexpression in insect cells with the Drosophila protein-disulfide isomerase polypeptide produces an active enzyme tetramer, coexpression in insect cells with human protein-disulfide isomerase polypeptide produces also small amounts of a hybrid tetramer [Annunen 1999]
Names used in Drosophila melanogaster: DmP4H [Myllyharju 2003]; the enzyme belongs to the P4H enzyme family of the 2-oxoglutarate-dependent dioxygenases [Myllyharju 2008]; P4H [Myllyharju 2008]; prolyl 4-hydroxylase [Myllyharju 2008]

Protein in Bacillus anthracis: studied in [Miller 2008]; Q81LZ8 [Culpepper 2010, Schnicker 2016b]; Q81LZ8 (alpha-subunit domain protein) [Schnicker 2016a]; GBAA_4459 (A0A4Y1WAP5) (prolyl 4-hydroxylase, alpha subunit domain protein) [Schnicker 2017]
Natural substrates and products in Bacillus anthracis: (Gly-Pro-Pro)10 + 2-oxoglutarate + O2 -> ? [Culpepper 2010]; procollagen L-proline + 2-oxoglutarate + O2 -> procollagen trans-4-hydroxy-L-proline + succinate + CO2 [Culpepper 2010, Schnicker 2016a]
Substrates and products in Bacillus anthracis: (Gly-Pro-Pro)10 + 2-oxoglutarate + O2 -> ? [Miller 2008]; procollagen L-proline + 2-oxoglutarate + O2 -> procollagen trans-4-hydroxy-L-proline + succinate + CO2 (substrate binding and active site structure, overview) [Culpepper 2010]; human procollagen-like (P-P-G)10 peptide L-proline + 2-oxoglutarate + O2 -> human procollagen-like (P-P-G)10 peptide trans-4-hydroxy-L-proline + succinate + CO2 (4 different peptide sequences, anaerobic conditions) [Schnicker 2016b]; human procollagen-like (P-P-G)5 peptide L-proline + 2-oxoglutarate + O2 -> human procollagen-like (P-P-G)5 peptide trans-4-hydroxy-L-proline + succinate + CO2 (5 different peptide sequences, anaerobic conditions) [Schnicker 2016b]; enzyme BaP4H recognizes and acts on peptidyl substrates but not free L-proline, using elements characteristic of an Fe(II)/2-oxoglutarate-dependent dioxygenases, substrate specifiicty analysis by mass spectrometry, fluorescence binding, x-ray crystallography, and docking experiments, overview. Enzyme BaP4H can hydroxylate unique peptidyl proline sites in collagen-derived peptides with asymmetric hydroxylation patterns. The cofactor-bound crystal structures of BaP4H reveal active site conformational changes that define open and closed forms and mimic 'ready' and 'product-released' states of the enzyme in the catalytic cycle. Free L-proline binds to Fe(II)-BaP4H, but the affinity is an order of magnitude lower than for the peptides. No activity with free L-proline [Schnicker 2016b]
Cofactors in Bacillus anthracis: ascorbate [Schnicker 2016b]
Metals and ions in Bacillus anthracis: Fe2+ [Miller 2008]; Fe2+ (required for activity, binds in a conserved facial triad binding site, His1-X-Asp/Glu-Xn-His2) [Culpepper 2010]; Fe2+ (a non-heme iron enzyme, required for catalysis) [Schnicker 2016a]; Fe2+ (required for catalysis, 1:1 ratio of Fe(II) to BaP4H monomer) [Schnicker 2016b]
Inhibitors (-) in Bacillus anthracis: Cd2+ (the binding of Cd2+ induces a conformational change in the enzyme structure compared to the wild-type enzyme, overview) [Schnicker 2016a]; Co2+ (active site binding structure analysis, in both Co(II)-bound structures, in addition to the catalytic triad residues and 2-oxoglutarate or, malonate that coordinate cobalt, the remaining coordinate sites are occupied by water molecules thus forming a six-coordinate cobalt complex) [Schnicker 2016b]; malonate (active site binding structure analysis) [Schnicker 2016b]
KM in Bacillus anthracis: Michalis-Menten kinetics [Miller 2008]
Function in Bacillus anthracis: physiological function (collagen prolyl-4-hydroxylases, C-P4Hs, are essential enzymes in the post-translational modification of procollagen. C-P4Hs catalyze the hydroxylation of proline residues at the Yaa positions of (Gly-Xaa-Yaa)n repeats in collagen and other proteins containing collagen-like domains, where Xaa is often proline and Yaa is often hydroxyproline) [Miller 2008]; physiological function (prolyl 4-hydroxylase catalyzes the post-translational hydroxylation of proline residues and plays a role in collagen production, hypoxia response, and cell wall development) [Culpepper 2010]; metabolism (the stabilization of collagen triple-helical structure via prolyl hydroxylation involving the enzyme is the rate-limiting step in collagen biosynthesis) [Schnicker 2016a]; active site structure and substrate recognition, overview [Schnicker 2016a]; physiological function (prolyl 4-hydroxylases are mononuclear nonheme iron enzymes that catalyze the formation of 4R-hydroxyproline from many different substrates, with various biological implications. P4H is a key player in collagen accumulation. The stabilization of collagen triple-helical structure via prolyl hydroxylation is the rate-limiting step in collagen biosynthesis) [Schnicker 2016a]; ligand docking calculations, substrate and inhibitor binding structure, structure-function analysis, coformations of key active site residues Tyr118, Tyr124, and Phe160 in apoenzyme and ligand-bound enzyme, conformational changes involving residues Tyr118, Tyr124, and Phe160 upon metal and 2-oxoglutarate or malonate binding, detailed overview [Schnicker 2016b]
Subunits in Bacillus anthracis: homodimer (2 x 27000, recombinant enzyme, SDS-PAGE) [Miller 2008]; the enzyme possesses the double-stranded beta-helix core fold characteristic of Fe(II)/2-oxoglutarate oxygenases, that positions Fe-binding and 2-oxoglutarate-binding residues in what is expected to be catalytically competent orientations and is consistent with proline peptide substrate binding at the active site mouth [Culpepper 2010]; the enzyme (BaP4H) forms a 1:1 heterodimeric complex with elongation factor (TuBaEFTu). Sissociation of BaP4H dimeric subunits upon interaction with BaEFTu [Schnicker 2017]
Molecular weight in Bacillus anthracis: 54000 Da (gel filtration, recombinant enzyme) [Miller 2008]
pH optimum in Bacillus anthracis: 7.4 (assay at) [Schnicker 2016b]
Temperature optimum in Bacillus anthracis: 20 °C (assay at) [Schnicker 2016b]
Crystal structure in Bacillus anthracis: recombinant selenomethionine-labeled anthrax-P4H, hanging-drop vapor-diffusion method, 0.001 ml of 24 mg/ml recombinant protein in 50 mM Tris-HCl, 150 mM KCl, and 5 mM 2-mercaptoethanol, pH 7.4, is mixed with 0.001 ml and equilibrated against 0.75 ml of reservoir solution containing 16% w/v PEG 8000, 40 mM potassium phosphate, and 20% glycerol at 20°C, X-ray diffraction structure determination and analysis at 1.4 A resolution, molecular replacement [Miller 2008]; purified SeMet anthrax P4H, hanging drop vapor diffusion method, 24 mg/mL protein in 50 mM Tris, pH 7.4, containing 150 mM KCl and 5 mM 2-mercaptoethanol, is mixed with and equal volume of well solution containing 16% w/v PEG 8000, 40 mM potassium phosphate, pH 4.0-4.2, and 20% v/v glycerol, at 20°C, under aerobic conditions, 1-2 weeks, X-ray diffraction structure determination and analysis at 1.4 A resolution [Culpepper 2010]; purified enzyme BaP4H complexed with cadmium or 2-oxoglutarate, mixing of 0.001 ml of 9 mg/ml protein solution containing 1 mM CoCl2 and 1 mM 2-oxoglutarate with 0.001 ml of reservoir solution containing 0.1 M HEPES, pH 7.8, 0.05 M cadmium sulfate, and 0.9 M sodium acetate, equilibration against 0.35 ml of reservoir solution, at 20°C, X-ray diffraction structure determination and analysis at 1.63 and 2.35 A resolution, respectively, soaking of the different crystals in different cryoprotection solutions, molecular replacement using the monomer (chain A), PDB Id 3itq, as a starting model [Schnicker 2016a]; purified recombinant apoenzyme in complex with inhibitor malonate and Co2+, hanging drop vapor diffusion, mixing of 0.001 ml of a solution of 9 mg/ml protein, 1 mM CoCl2, and 1 mM L-Pro, with 0.001 ml of reservoir solution containing 0.1 M malonate/imidazole/boric acid, pH 6.5, and 18% PEG 1500, 2 days, or purified recombinant apoenzyme BaP4H with (P-P-G)3 peptide fused to the C terminus and Co2+, sitting drop vapor diffusion, mixing of 0.001 ml of 12 mg/ml protein solution containing 1 mM CoCl2, and 1 mM 2-oxoglutarate, with 0.001 ml of reservoir solution containing 0.15 M KBr and 30% PEG 2000 MME, 20°C, method optimization, X-ray diffraction structure determination and analysis, molecular replacement for apo-BaP4H using structure PDB ID 3ITQ as a starting model. Models for Co(II)-BaP4H-MLI and Co(II)-BaP4H-PPG are obtained by molecular replacement with the apo-BaP4H structure [Schnicker 2016b]
Cloning in Bacillus anthracis: expression of selenomethionine-labeled anthrax-P4H in Escherichia coli strain BL21(DE3) [Miller 2008]; gene GBAA_4459, recombinant enzyme expression in Escherichia coli strain BL21 Star (DE3) pLysS [Schnicker 2016a]; gene bap4h, recombinant expression in Escherichia coli strain BL21 star DE3 pLysS cells [Schnicker 2016b]
Purification in Bacillus anthracis: recombinant selenomethionine-labeled anthrax-P4H from Escherichia coli by anion exchange chromatography and gel filtration toover 99% purity [Miller 2008]; recombinant enzyme from by a process involving hydrophobic interaction chromatography purification step prior to gel filtration [Schnicker 2016a]; recombinant enzyme from Escherichia coli strain BL21 star DE3 pLysS cells [Schnicker 2016b]
Names used in Bacillus anthracis: anthrax-P4H [Miller 2008]; C-P4H [Miller 2008]; collagen prolyl-4-hydroxylase [Miller 2008]; P4H [Culpepper 2010, Schnicker 2016a, Schnicker 2016b]; prolyl 4-hydroxylase [Culpepper 2010, Schnicker 2016a, Schnicker 2016b, Schnicker 2017]; BaP4H [Schnicker 2016a, Schnicker 2016b, Schnicker 2017]; GBAA_4459 [Schnicker 2016a]

Protein in Paramecium bursaria Chlorella virus 1: virus-1, eukaryotic algal virus [Eriksson 1999]; A085R (Q84406) [Shi 2017]
Natural substrates and products in Paramecium bursaria Chlorella virus 1: procollagen L-proline + 2-oxoglutarate + O2 -> procollagen trans-4-hydroxy-L-proline + succinate + CO2 [Shi 2017]
Substrates and products in Paramecium bursaria Chlorella virus 1: (L-Pro-L-Ala-L-Pro-L-Lys)2 + 2-oxoglutarate + O2 <=> (L-Pro-L-Ala-L-Pro-L-Lys)2-trans-4-hydroxy-L-proline + succinate + CO2 [Eriksson 1999]; (L-Pro-L-Ala-L-Pro-L-Lys)3 + 2-oxoglutarate + O2 <=> (L-Pro-L-Ala-L-Pro-L-Lys)3-trans-4-hydroxy-L-proline + succinate + CO2 [Eriksson 1999]; (L-Pro-L-Pro-Gly)10 + 2-oxoglutarate + O2 <=> (L-Pro-L-Pro-Gly)10-trans-4-hydroxy-L-proline + succinate + CO2 [Eriksson 1999]; (Pro-Ala-Pro-Lys)n + 2-oxoglutarate + O2 -> 4-hydroxyproline containing peptide + succinate + CO2 (n: 1-10, recombinant enzyme, (Pro-Ala-Pro-Lys)10 is a particularly good substrate) [Eriksson 1999]; (Pro-Glu-Pro-Pro-Ala)5 + 2-oxoglutarate + O2 -> 4-hydroxyproline containing peptide + succinate + CO2 (recombinant enzyme) [Eriksson 1999]; (Pro-Pro-Gly)n + 2-oxoglutarate + O2 -> (Pro-4-hydroxy-Pro-Gly)n + succinate + CO2 (recombinant enzyme; product: n: 1,5,10) [Eriksson 1999]; (Pro-Pro-Gly)n + 2-oxoglutarate + O2 -> (Pro-4-hydroxy-Pro-Gly)n + succinate + CO2 (n: 1,5,10; product: n: 1,5,10) [Eriksson 1999]; (Ser-Pro-Lys-Pro-Pro)5 + 2-oxoglutarate + O2 -> 4-hydroxyproline containing peptide + succinate + CO2 (recombinant enzyme, (Ser-Pro-Lys-Pro)5 is a particularly good substrate) [Eriksson 1999]; L-Pro-L-Ala-L-Pro-L-Lys + 2-oxoglutarate + O2 <=> L-Pro-L-Ala-L-Pro-L-Lys-trans-4-hydroxy-L-proline + succinate + CO2 [Eriksson 1999]; Lys-Pro-Ala + 2-oxoglutarate + O2 -> Lys-4-hydroxyproline-Ala + succinate + CO2 (recombinant enzyme) [Eriksson 1999]; poly(L-Pro) + 2-oxoglutarate + O2 -> poly(4-hydroxyproline) + succinate + CO2 (recombinant enzyme) [Eriksson 1999]; poly(L-proline) + 2-oxoglutarate + O2 <=> poly(trans-4-hydroxy-L-proline) + succinate + CO2 (poly(L-proline) with Mr 40000) [Eriksson 1999]; poly(L-proline) + 2-oxoglutarate + O2 <=> poly(trans-4-hydroxy-L-proline) + succinate + CO2 (poly(L-proline) with Mr 13000) [Eriksson 1999]
Cofactors in Paramecium bursaria Chlorella virus 1: ascorbate (recombinant enzyme: Km 0.3 mM) [Eriksson 1999]
Metals and ions in Paramecium bursaria Chlorella virus 1: Fe2+ (recombinant enzyme: Km 0.0004 mM) [Eriksson 1999]
KM in Paramecium bursaria Chlorella virus 1: 0.02 mM for 2-oxoglutarate (recombinant enzyme) [Eriksson 1999]; 0.02 mM for (Pro-Ala-Pro-Lys)10 (recombinant enzyme) [Eriksson 1999]; 0.02 mM for (Ser-Pro-Lys-Pro-Pro)5 (recombinant enzyme) [Eriksson 1999]; 0.05 mM for (Pro-Ala-Pro-Lys)5 (recombinant enzyme) [Eriksson 1999]; 0.1 mM for poly(L-proline) (MW: 40000, recombinant enzyme) [Eriksson 1999]; 0.31 mM for (L-Pro-L-Ala-L-Pro-L-Lys)3 (recombinant enzyme) [Eriksson 1999]; 0.5 mM for poly(L-proline) (MW: 13000, recombinant enzyme) [Eriksson 1999]; 0.95 mM for (L-Pro-L-Ala-L-Pro-L-Lys)2 (recombinant enzyme) [Eriksson 1999]; 1 mM for (Pro-Glu-Pro-Pro-Ala)5 (recombinant enzyme) [Eriksson 1999]; 2.9 mM for (L-Pro-L-Pro-Gly)10 (recombinant enzyme) [Eriksson 1999]; 4.8 mM for L-Pro-L-Ala-L-Pro-L-Lys (recombinant enzyme) [Eriksson 1999]; 8.6 mM for Lys-Pro-Ala (recombinant enzyme) [Eriksson 1999]
Subunits in Paramecium bursaria Chlorella virus 1: monomer (recombinant enzyme, SDS-PAGE) [Eriksson 1999]
Molecular weight in Paramecium bursaria Chlorella virus 1: 27200 Da (recombinant enzyme, calculated with the N-terminal histidine tag and the thrombin cleavage site) [Eriksson 1999]; 30000 Da (recombinant enzyme, gel filtration) [Eriksson 1999]
pH optimum in Paramecium bursaria Chlorella virus 1: 7 [Eriksson 1999]
Cloning in Paramecium bursaria Chlorella virus 1: expression in Escherichia coli, the genome of virus-1 encodes a 242-amino acid polypeptide that shows a distinct amino acid sequence similarity to the C-terminal half of the catalytic alpha subunit of animal enzymes, the genome contains many open reading frames for proteins with proline-rich repeats [Eriksson 1999]; expression by Escherichia coli BL21(DE3) [Shi 2017]
Purification in Paramecium bursaria Chlorella virus 1: using Ni2+-chelate affinity chromatography [Eriksson 1999]
Application in Paramecium bursaria Chlorella virus 1: synthesis (viral P4H (A085R) is coexpressed as a soluble and active monomer in Escherichia coli with full-length human collagen alpha1(III) chain (COL3A1). This coexpression system can be used for the production of hydroxylated human collagen alpha1(III) chain (COL3A1) in Escherichia coli. The method avoids the complexity of P4H assembly) [Shi 2017]
Names used in Paramecium bursaria Chlorella virus 1: A085R [Shi 2017]; prolyl 4-hydroxylase A085R [Shi 2017]

Protein in Catharanthus roseus: studied in [Chrispeels 1984, Tanaka 1980]
Substrates and products in Catharanthus roseus: (Pro-Pro-Gly)n + 2-oxoglutarate + O2 -> (Pro-4-hydroxy-Pro-Gly)n + succinate + CO2 [Chrispeels 1984]; Gly-Pro8 + 2-oxoglutarate + O2 -> 4-hydroxyproline containing peptide (96% relative activity with respect to poly(L-proline) of MW 2000) [Chrispeels 1984, Tanaka 1980]; no reaction with: free proline, prolyl peptides whose residues number is four or less [Chrispeels 1984, Tanaka 1980]; octa-L-proline + 2-oxoglutarate + O2 -> 4-hydroxyproline containing peptide (81.8% relative activity with respect to poly(L-proline) of MW 2000) [Chrispeels 1984, Tanaka 1980]; poly(L-Pro) + 2-oxoglutarate + O2 -> poly(4-hydroxyproline) + succinate + CO2 (MW 2000, 6000 and 12000) [Chrispeels 1984, Tanaka 1980]; poly(L-proline) + 2-oxoglutarate + O2 <=> poly(trans-4-hydroxy-L-proline) + succinate + CO2 [Chrispeels 1984, Tanaka 1980]; protocollagen + 2-oxoglutarate + O2 -> 4-hydroxyproline containing protocollagen + succinate + CO2 [Chrispeels 1984]; tert-butyloxycarbonyl-Pro8 + 2-oxoglutarate + O2 -> 4-hydroxyproline containing peptide (91.4% relative activity with respect to poly(L-proline) of MW 2000) [Chrispeels 1984, Tanaka 1980]; (Pro-Pro-Gly)n + 2-oxoglutarate + O2 -> (Pro-4-hydroxy-Pro-Gly)n + succinate + CO2 (n: 5,10, poor substrates) [Tanaka 1980]
Cofactors in Catharanthus roseus: 2-oxoglutarate (Km: 0.09 mM) [Chrispeels 1984, Tanaka 1980]; ascorbate [Chrispeels 1984, Tanaka 1980]; alpha-ketoglutarate cannot be replaced by pyruvate and oxaloacetate [Tanaka 1980]
Metals and ions in Catharanthus roseus: Fe2+ [Chrispeels 1984, Tanaka 1980]
Activators (+) in Catharanthus roseus: bovine serum albumin (activation) [Chrispeels 1984, Tanaka 1980]; dithiothreitol (activation) [Chrispeels 1984, Tanaka 1980]
Inhibitors (-) in Catharanthus roseus: potassium phosphate [Chrispeels 1984, Tanaka 1980]; Sodium acetate [Chrispeels 1984, Tanaka 1980]; high concentrations of salts are inhibitory [Tanaka 1980]; NaCl (more than 0.3 M) [Tanaka 1980]; poly-L-hydroxyproline (MW: 30000, inhibitory) [Tanaka 1980]; succinate (11.5% inhibition at 0.5 mM and 38.3% inhibition at 3 mM) [Tanaka 1980]
KM in Catharanthus roseus: 0.06 mM for O2 [Chrispeels 1984, Tanaka 1980]; 0.23 mM for poly(L-proline) [Chrispeels 1984, Tanaka 1980]
Localisation in Catharanthus roseus: microsome (40.7% of total activity) [Tanaka 1980]; mitochondrion (47.9% of total activity) [Tanaka 1980]; soluble (11.4% of total activity) [Tanaka 1980]
Source tissue in Catharanthus roseus: cell suspension culture [Tanaka 1980]
Subunits in Catharanthus roseus: dimer [Chrispeels 1984]
pH optimum in Catharanthus roseus: 6.8 [Chrispeels 1984, Tanaka 1980]
Storage in Catharanthus roseus: -80°C, dialyzed against 25% glycerol, 1 month [Tanaka 1980]; 4°C, unstable [Tanaka 1980]; freeze-thawing, unstable [Tanaka 1980]
Purification in Catharanthus roseus: partial, using ammonium sulfate precipitation, column chromatography on DEAE-Sephadex A-50 and affinity chromatography on agarose-linked poly(L-proline) column [Chrispeels 1984]; using ammonium sulfate precipitation and column chromatography on DEAE-Sephadex A-50 [Tanaka 1980]

Protein in Streptomyces griseoviridis: studied in [Lawrence 1996]
Substrates and products in Streptomyces griseoviridis: L-proline + 2-oxoglutarate + O2 -> 4-hydroxyproline + succinate + CO2 (2-oxoglutarate is essential for hydroxylation) [Lawrence 1996]; 2-oxoglutarate cannot be replaced by oxalylglycine, 2-oxopentanoate, 2-oxoadipate, pyruvate or 2-oxomalonate [Lawrence 1996]
Metals and ions in Streptomyces griseoviridis: Fe2+ (the maximal rate of hydroxylation is attained at a ferrous ion concentration of approx. 0.03 mM and proceedes at approx. 8% of the maximal rate in the absence of exogenous iron, further suggesting the presence of residual enzyme-bound iron) [Lawrence 1996]; Mn2+ (no activation, causes a 20-30% fall in activity) [Lawrence 1996]
Activators (+) in Streptomyces griseoviridis: catalase (activation) [Lawrence 1996]; pyridine 2,6-dicarboxylate (activator) [Lawrence 1996]
Inhibitors (-) in Streptomyces griseoviridis: 2-oxoglutarate (at concentrations higher than 0.5 mM, decreases activity) [Lawrence 1996]; 3,4-dihydroxybenzoate [Lawrence 1996]; ascorbate (the inhibition may result from competition for binding at the 2-oxoacid binding site between 2-oxoglutarate and L-ascorbate) [Lawrence 1996]; Co2+ (complete inhibition) [Lawrence 1996]; Cu2+ (causes a 20-30% fall in activity) [Lawrence 1996]; diethyl dicarbonate (98% inhibition at 1 mM) [Lawrence 1996]; Fe2+ (inhibitory at a concentration higher than 0.5 mM) [Lawrence 1996]; Hg2+ (causes a 20-30% fall in activity) [Lawrence 1996]; Mn2+ (causes a 20-30% fall in activity) [Lawrence 1996]; oxalylglycine [Lawrence 1996]; Pyridine 2,4-dicarboxylate [Lawrence 1996]; Pyridine 2,5-dicarboxylate [Lawrence 1996]; Zn2+ (complete inhibition) [Lawrence 1996]
Ki in Streptomyces griseoviridis: 0.0004 mM for oxalylglycine [Lawrence 1996]; 0.005 mM for Pyridine 2,4-dicarboxylate [Lawrence 1996]; 0.032 mM for 3,4-dihydroxybenzoate [Lawrence 1996]; 0.049 mM for Pyridine 2,5-dicarboxylate [Lawrence 1996]
KM in Streptomyces griseoviridis: 0.032 mM for 2-oxoglutarate [Lawrence 1996]; 0.445 mM for L-proline [Lawrence 1996]
Subunits in Streptomyces griseoviridis: monomer (1 * 35000, SDS-PAGE) [Lawrence 1996]
Molecular weight in Streptomyces griseoviridis: 35000 Da (1 * 35000, SDS-PAGE) [Lawrence 1996]; 37700 Da (gel filtration) [Lawrence 1996]
Temperature optimum in Streptomyces griseoviridis: 26 °C (assay at) [Lawrence 1996]
Purification in Streptomyces griseoviridis: using chromatography on DEAE-Sepharose Fast flow column, ammonium sulfate precipitation, chromatography on phenyl-Superose column, second ammonium sulfate precipitation and column chromatography on Superdex G75 HR [Lawrence 1996]

Protein in Phaseolus vulgaris: french bean [Bolwell 1985, Wojtaszek 1999]
Substrates and products in Phaseolus vulgaris: poly(L-Pro) + 2-oxoglutarate + O2 -> poly(4-hydroxyproline) + succinate + CO2 [Bolwell 1985]
Metals and ions in Phaseolus vulgaris: Fe2+ [Bolwell 1985]
Activators (+) in Phaseolus vulgaris: Triton X-100 (activation at 0.1% v/v) [Bolwell 1985]
Inhibitors (-) in Phaseolus vulgaris: 2,2'-dipyridyl [Bolwell 1985]; EDTA [Bolwell 1985]; EGTA [Bolwell 1985]; Salicylyl hydroxamate [Bolwell 1985]; 2,2'-dipyridyl (50% inhibition at 0.06 mM) [Wojtaszek 1999]; doxorubicin (not inhibitory at concentration up to 0.5 mM) [Wojtaszek 1999]; EDTA (50% inhibition at 0.15 mM) [Wojtaszek 1999]; N-oxalylglycine (oxaloglycine derivative, inhibitor) [Wojtaszek 1999]; Pyridine 2,4-dicarboxylate (effective inhibitor) [Wojtaszek 1999]
KM in Phaseolus vulgaris: 0.005 mM for poly(L-Pro) (MW 30000) [Bolwell 1985]
Specific activity in Phaseolus vulgaris: 0.0714 µmol/min/mg (homogenate) [Bolwell 1985]; 0.138 µmol/min/mg (15000 g pellet) [Bolwell 1985]; 0.162 µmol/min/mg (microsomal fraction, rough membrane) [Bolwell 1985]; 0.27 µmol/min/mg (1000 g pellet) [Bolwell 1985]; 0.63 µmol/min/mg (microsomal fraction) [Bolwell 1985]; 1.668 µmol/min/mg (microsomal fraction, smooth membrane) [Bolwell 1985]; 2.328 µmol/min/mg (purified enzyme, 6 M-urea eluted, then dialysed) [Bolwell 1985]; 87.53 µmol/min/mg (purified enzyme, poly-L-proline-eluted) [Bolwell 1985]
Localisation in Phaseolus vulgaris: endoplasmic reticulum [Bolwell 1985, Wojtaszek 1999]; Golgi apparatus [Wojtaszek 1999]
Source tissue in Phaseolus vulgaris: cell suspension culture [Bolwell 1985]
Subunits in Phaseolus vulgaris: x * 65000, SDS-PAGE [Bolwell 1985]; tetramer (doublet with MW of 65000, SDS-PAGE) [Bolwell 1985]
Molecular weight in Phaseolus vulgaris: 65000 Da (x * 65000, SDS-PAGE) [Bolwell 1985]; 300000 Da (gel filtration) [Bolwell 1985]
Purification in Phaseolus vulgaris: using ion-exchange chromatography on DEAE-cellulose and affinity chromatography on a column of poly-L-proline-Sepharose 4B [Bolwell 1985]

Protein in Volvox carteri: green algae [Kivirikko 1989, Kaska 1988]
Substrates and products in Volvox carteri: proline or the dipeptides Ser-Pro or Ala-Pro do not serve as substrates [Kaska 1988]; poly(L-Pro) + 2-oxoglutarate + O2 -> poly(4-hydroxyproline) + succinate + CO2 [Kaska 1988]; poly(L-proline) + 2-oxoglutarate + O2 <=> poly(trans-4-hydroxy-L-proline) + succinate + CO2 [Kaska 1988]
Cofactors in Volvox carteri: ascorbate [Kivirikko 1989]; ascorbate (Km: 0.14 mM) [Kaska 1988]
Metals and ions in Volvox carteri: Fe2+ [Kivirikko 1989]; Fe2+ (Km: 0.02 mM) [Kaska 1988]
Inhibitors (-) in Volvox carteri: Pyridine 2,4-dicarboxylate [Kivirikko 1989, Kaska 1988]; Pyridine 2,5-dicarboxylate [Kivirikko 1989, Kaska 1988]; 3,4-Dihydroxyphenylacetate [Kaska 1988]; 3,4-Dihydroxyphenylpropionate [Kaska 1988]
Ki in Volvox carteri: 0.008 mM for Pyridine 2,4-dicarboxylate [Kaska 1988]; 0.02 mM for Pyridine 2,5-dicarboxylate [Kaska 1988]; 0.024 mM for 3,4-Dihydroxyphenylpropionate [Kaska 1988]; 0.04 mM for 3,4-Dihydroxyphenylacetate [Kaska 1988]; 3 mM for poly(L-hydroxyproline) [Kaska 1988]
KM in Volvox carteri: 0.01 mM for poly(L-proline) [Kaska 1988]; 0.17 mM for 2-oxoglutarate [Kaska 1988]
Subunits in Volvox carteri: monomer (the algal enzyme is clearly structurally related to the alpha subunit of the vertebrate enzyme) [Kivirikko 1989]; monomer (1 * 65000, SDS-PAGE) [Kaska 1988]
Molecular weight in Volvox carteri: 40000 Da (gel filtration) [Kaska 1988]; 65000 Da (1 * 65000, SDS-PAGE) [Kaska 1988]
pH optimum in Volvox carteri: 6.6-6.8 [Kaska 1988]
Temperature optimum in Volvox carteri: 40 °C [Kaska 1988]
Purification in Volvox carteri: using ion-exchange chromatography on DEAE-cellulose, and affinity chromatography on poly(L-hydroxyproline), 3,4-dihydroxyphenylacetate or 3,4-dihydroxyphenylpropionate linked to Sepharose [Kaska 1988]

References:
[Kivirikko 1989] Kivirikko, K.I.; Myllylä, R.; Pihlajaniemi, T. Protein hydroxylation: prolyl 4-hydroxylase, an enzyme with four cosubstrates and a multifunctional subunit (1989), FASEB J., 3, 1609-1617.
[Bolwell 1985] Bolwell, G.P.; Robbins, M.P.; Dixon, R.A. Elicitor-induced prolyl hydroxylase from French bean (Phaseolus vulgaris). Localization, purification and properties (1985), Biochem. J., 229, 693-699.
[Chrispeels 1984] Chrispeels, M.J. Prolyl hydroxylase in plants (1984), Methods Enzymol., 107, 361-369.
[Tanaka 1980] Tanaka, M.; Shibata, H.; Uchida, T. A new prolyl hydroxylase acting on poly-L-proline, from suspension cultured cells of Vinca rosea (1980), Biochim. Biophys. Acta, 616, 188-198.
[Kaska 1988] Kaska, D.D.; Myllylä, R.; Gunzler, V.; Gibori, A.; Kivirikko, K.I. Prolyl 4-hydroxylase from Volvox carteri. A low-Mr enzyme antigenically related to the alpha subunit of the vertebrate enzyme (1988), Biochem. J., 256, 257-263.
[Lawrence 1996] Lawrence, C.C.; Sobey, W.J.; Field, R.A.; Baldwin, J.E.; Schofield, C.J. Purification and initial characterization of proline 4-hydroxylase from Streptomyces griseoviridis P8648: a 2-oxoacid, ferrous-dependent dioxygenase involved in etamycin biosynthesis (1996), Biochem. J., 313, 185-191.
[Wojtaszek 1999] Wojtaszek, P.; Smith, C.G.; Bolwell, G.P. Ultrastructural localization and further biochemical characterization of prolyl 4-hydroxylase from Phaseolus vulgaris: comparative analysis (1999), Int. J. Biochem. Cell Biol., 31, 463-477.
[Annunen 1999] Annunen, P.; Koivunen, P.; Kivirikko, K.I. Cloning of the a subunit of prolyl 4-hydroxylase from Drosophila and expression and characterization of the corresponding enzyme tetramer with some unique properties (1999), J. Biol. Chem., 274, 6790-6796.
[Eriksson 1999] Eriksson, M.; Myllyharju, J.; Tu, H.; Hellman, M.; Kivirikko, K.I. Evidence for 4-hydroxyproline in viral proteins. Characterization of a viral prolyl 4-hydroxylase and its peptide substrates (1999), J. Biol. Chem., 274, 22131-22134.
[Myllyharju 2003] Myllyharju, J. Prolyl 4-hydroxylases, the key enzymes of collagen biosynthesis (2003), Matrix Biol., 22, 15-24.
[Miller 2008] Miller, M.A.; Scott, E.E.; Limburg, J. Expression, purification, crystallization and preliminary X-ray studies of a prolyl-4-hydroxylase protein from Bacillus anthracis (2008), Acta Crystallogr. Sect. F, 64, 788-791.
[Myllyharju 2008] Myllyharju, J. Prolyl 4-hydroxylases, key enzymes in the synthesis of collagens and regulation of the response to hypoxia, and their roles as treatment targets (2008), Ann. Med., 40, 402-417.
[Culpepper 2010] Culpepper, M.; Scott, E.; Limburg, J. Crystal structure of prolyl 4-hydroxylase from Bacillus anthracis (2010), Biochemistry, 49, 124-133.
[Schnicker 2016a] Schnicker, N.; Dey, M. Structural analysis of cofactor binding for a prolyl 4-hydroxylase from the pathogenic bacterium Bacillus anthracis (2016), Acta Crystallogr. Sect. D, 72, 675-681 .
[Schnicker 2016b] Schnicker, N.; Dey, M. Bacillus anthracis prolyl 4-hydroxylase modifies collagen-like substrates in asymmetric patterns (2016), J. Biol. Chem., 291, 13360-13374 .
[Schnicker 2017] Schnicker, N.J.; Razzaghi, M.; Guha Thakurta, S.; Chakravarthy, S.; Dey, M. Bacillus anthracis prolyl 4-hydroxylase interacts with and modifies elongation factor Tu (2017), Biochemistry, 56, 5771-5785 .
[Shi 2017] Shi, J.; Ma, X.; Gao, Y.; Fan, D.; Zhu, C.; Mi, Y.; Xue, W. Hydroxylation of human type III collagen alpha chain by recombinant coexpression with a viral prolyl 4-hydroxylase in Escherichia coli (2017), Protein J., 36, 322-331 .